Curated chemical-gene interactions, Comparative Toxicogenomics Database
Organism: Rattus norvegicus

The compound results in decreased activity of protein:
- Pgd (PMID 15558954)

Compound: isepamicin (MeSH C016927)
